Reaction: (2S)-3-(1H-indol-3-yl)-2-isocyanopropanoate (MNXM1100438) + 2-oxoglutarate (MNXM1368744) + H(+) (MNXM1) + O2 (MNXM735438) = 3-[(Z)-2-isocyanoethenyl]-1H-indole (MNXM1100911) + 2 CO2 (MNXM13) + succinate (MNXM25) + H2O (WATER)
Mass and charge balanced.

The same reaction in each source database:
- ModelSEED: O2 + 2-Oxoglutarate + H+ + (2S)-3-(1H-indol-3-yl)-2-isocyanopropanoate = H2O + 2 CO2 + Succinate + 3-[(Z)-2-isocyanoethenyl]-1H-indole

Names: 3-[(Z)-2-isocyanoethenyl]-1H-indole synthase
EC numbers: 1.14.20.11 (3-[(Z)-2-isocyanoethenyl]-1H-indole synthase)
Source identifiers: ModelSEED rxn42175
MetaNetX MNXR184463
